alanine racemase (EC 5.1.1.1): catalytic mechanism

Alanine racemase catalyses the pyridoxal-dependent conversion of L-alanine into D-alanine, a key component of bacterial peptidoglycan.
Reference protein: Alanine racemase, alr (P10724) of Geobacillus stearothermophilus (Bacillus stearothermophilus)
Reaction: L-alanine zwitterion (CHEBI:57972) => D-alanine zwitterion (CHEBI:57416)

Mechanism proposal 1 (rating 3 of 3): The ground state of the enzyme contains a covalent linkage between Lys39 and the PLP cofactor. The reaction proceeds via an initial transldimination in which the substrate alanine eliminates Lys39 from PLP. In the L-Ala to D-Ala direction Tyr265B abstracts a proton from the alpha carbon of the alanine (and Lys39 deprotonates water). Water deprotonates Tyr265B. The carbanionic intermediate deprotonates Lys39. In the final steps, a second transaldimination occurs, eliminating the product and returning the protein to its ground state. In the D-Ala to L-Ala direction, the roles of Tyr265B and Lys39 are reversed. The tyrosine and the lysine residues are on opposite sides of the PLP cofactor.
Step 1. The amine of the substrate L-alanine attacks the PLP cofactor in a nucleophilic addition and the bound Lys39 deprotonates the newly attached amine.
Step 2. The secondary amine that results from the initial attack initiates an elimination of the covalently bound lysine, resulting in free PLP and lysine in a neutral state.
Step 3. Tyr265B deprotonates the alpha carbon of the covalently bound intermediate, resulting in a carbanionic intermediate. Lys39 deprotonates water. The activity of the tyrosine as the base in this step has been confirmed by mutagenesis, kinetic isotope effects and computational studies. On the basis of electrostatic potential calculations [PMID:17165790], it has been found that the lysine is likely to be protonated. However, it is unclear what species performs this protonation, thus water has been used. This step is known to be the RDS [PMID:17165790]. It is known that the PLP of this enzyme is unprotonated and this form is stabilised by the H-bond to Ag219A, this and the fact that the quinoid intermediate has not been experimentally observed support the negative charge remaining on the carbon of the alanine moiety [PMID:17165790].
Step 4. Water deprotonates Tyr265B. The carbanionic intermediate deprotonates Lys39.
Step 5. The amine of Lys39 attacks the PLP in a nucleophilic addition reaction, the secondary amine of the attached substrate reprotonates from the bound Lys39
Step 6. The secondary amine that results from the initial attack initiates an elimination of the covalently bound product, resulting in D-alanine and the regenerated PLP cofactor.
Chemical components: bimolecular nucleophilic addition, enzyme-substrate complex formation, intermediate terminated, native state of cofactor regenerated, overall product formed, native state of enzyme regenerated, enzyme-substrate complex cleavage, rate-determining step, intermediate collapse, cofactor used, overall reactant used, schiff base formed, intermediate formation, proton transfer, intramolecular elimination
References: Intrinsic Primary and Secondary Hydrogen Kinetic Isotope Effects for Alanine Racemase from Global Analysis of Progress Curves (PMID:17691728); Determination of the Structure of Alanine Racemase fromBacillus stearothermophilusat 1.9-Å Resolution†,‡ (PMID:9063881); The 1.9 Å Crystal Structure of Alanine Racemase fromMycobacterium tuberculosisContains a Conserved Entryway into the Active Site†,‡ (PMID:15683232); Role of Lysine 39 of Alanine Racemase from Bacillus stearothermophilus That Binds Pyridoxal 5'-Phosphate. CHEMICAL RESCUE STUDIES OF Lys39 right-arrow Ala MUTANT (PMID:9933615); A Model for Enzyme−Substrate Interaction in Alanine Racemase (PMID:11456969); Evidence for a Two-Base Mechanism Involving Tyrosine-265 from Arginine-219 Mutants of Alanine Racemase† (PMID:10194319); Transition State Stabilization and α-Amino Carbon Acidity in Alanine Racemase (PMID:16787057); Role of Tyrosine 265 of Alanine Racemase from Bacillus stearothermophilus (PMID:10348897); A Combined Quantum Mechanical and Molecular Mechanical Study of the Reaction Mechanism and α-Amino Acidity in Alanine Racemase (PMID:17165790); Reaction of Alanine Racemase with 1-Aminoethylphosphonic Acid Forms a Stable External Aldimine†,‡ (PMID:9671513); Reaction Mechanism of Alanine Racemase from Bacillus stearothermophilus. X-RAY CRYSTALLOGRAPHIC STUDIES OF THE ENZYME BOUND WITH N-(5'-PHOSPHOPYRIDOXYL)ALANINE (PMID:11886871); Tyrosine 265 of Alanine Racemase Serves as a Base Abstracting -Hydrogen from L-Alanine: The Counterpart Residue to Lysine 39 Specific to D-Alanine (PMID:10502689)

Catalytic residues:
- Cys311 (Cys311 in PDB 1l6g chain B, CATH 2.40.37.10): electrostatic stabiliser
- Arg219 (Arg219 in PDB 1l6g chain A, CATH 3.20.20.10): electrostatic stabiliser, hydrogen bond donor
- Tyr265 (Tyr265 in PDB 1l6g chain B, CATH 2.40.37.10): hydrogen bond acceptor, hydrogen bond donor, proton acceptor, proton donor
- Asp313 (Asp313 in PDB 1l6g chain B, CATH 2.40.37.10): electrostatic stabiliser, hydrogen bond acceptor
- His166 (His166 in PDB 1l6g chain A, CATH 3.20.20.10): electrostatic stabiliser, hydrogen bond acceptor, hydrogen bond donor
- Lys39 (Lys39 in PDB 1l6g chain A, CATH 3.20.20.10): covalently attached, electron pair acceptor, electron pair donor, hydrogen bond acceptor, hydrogen bond donor, nucleofuge, nucleophile, proton acceptor, proton donor
- Arg136 (Arg136 in PDB 1l6g chain A, CATH 3.20.20.10): electrostatic stabiliser
